il22 (ZFIN:ZDB-GENE-060209-3)
GO-CAM causal activity model. Organism: Danio rerio.

Annotated activities:
- il22 acts causally upstream of or within immune response [PMID 16005068]
- il22 acts causally upstream of or within defense response to Gram-negative bacterium [PMID 16005068]
- il22 acts causally upstream of or within regulation of inflammatory response [PMID 23999050]